Reaction: NAD+ + 5beta-Androstane-3beta-ol-17-one <-> NADH + H+ + 5beta-Androstane-3,17-dione (SABIO-RK)
MetaNetX Reaction: MNXR129422

Equus caballus: alcohol dehydrogenase (EC 1.1.1.1), P00328. Source: Specificity of human alcohol dehydrogenase 1C*2 (gamma2gamma2) for steroids and simulation of the uncompetitive inhibition of ethanol metabolism (PMID 12604203).
  NAD+ + 5beta-Androstane-3beta-ol-17-one => NADH + H+ + 5beta-Androstane-3,17-dione; tissue liver; rate law Michaelis-Menten; recombinant; pH 7.3, 30 °C; kcat/Km(5beta-Androstane-3beta-ol-17-one) 3.7e+05 M^-1 s^-1, Km(5beta-Androstane-3beta-ol-17-one) 3e-06 M, concentration(NAD+) 0.002 M, kcat 1.1 s^-1
Homo sapiens: alcohol dehydrogenase (EC 1.1.1.1), ADH1B (P00325). Source: A single-residue exchange gives human recombinant beta beta alcohol dehydrogenase gamma gamma isozyme properties (PMID 1572355).
  NAD+ + 5beta-Androstane-3beta-ol-17-one => H+ + 5beta-Androstane-3,17-dione + NADH; tissue liver
  values for mutant T48S, pH 10.0, 25.0 °C: Km(5beta-Androstane-3beta-ol-17-one) 0.001 M, kcat(5beta-Androstane-3beta-ol-17-one) 0.2167 s^-1, kcat/Km(5beta-Androstane-3beta-ol-17-one) 250 M^-1 s^-1
Homo sapiens: alcohol dehydrogenase (EC 1.1.1.1), ADH1C (P00326). Source: Specificity of human alcohol dehydrogenase 1C*2 (gamma2gamma2) for steroids and simulation of the uncompetitive inhibition of ethanol metabolism (PMID 12604203).
  5beta-Androstane-3beta-ol-17-one + NAD+ => 5beta-Androstane-3,17-dione + NADH + H+; tissue liver; rate law Michaelis-Menten; recombinant; pH 7.3, 37 °C; kcat/Km(5beta-Androstane-3beta-ol-17-one) 1.4e+04 M^-1 s^-1, Km(5beta-Androstane-3beta-ol-17-one) 5.8e-05 M, concentration(NAD+) 0.0005 M, kcat 0.8 s^-1
Mesocricetus auratus: alcohol dehydrogenase (EC 1.1.1.1). Source: Isolation and characterization of three alcohol dehydrogenase isozymes from Syrian golden hamsters (PMID 8730210).
  NAD+ + 5beta-Androstane-3beta-ol-17-one => NADH + H+ + 5beta-Androstane-3,17-dione; tissue liver; rate law Michaelis-Menten; pH 10, 25 °C; concentration(NAD+) 0.0024 M, kcat/Km(5beta-Androstane-3beta-ol-17-one) 1.333e+04 M^-1 s^-1, kcat 0.6667 s^-1, concentration(unknown compound) 1e-09 to 1e-08 M, Km(5beta-Androstane-3beta-ol-17-one) 5e-05 M